# Pard3-Cdh5-Ctnna1-Ctnnb1 complex

Organism: Cricetulus griseus
Source: CORUM
Purification: coimmunoprecipitation
Reference: PMID 17057644

The authors show that both PAR-3 and PAR-6 can directly and independently associate with VE-cadherin, and that both are recruited to cell-cell contacts independently of each other.

Subunits (4):
- Cdh5 (cadherin 5): cadherin-5
- Ctnna1 (catenin alpha 1): catenin alpha-1 isoform X1
- Ctnnb1 (catenin beta 1): catenin beta-1
- Pard3 (par-3 family cell polarity regulator): partitioning defective 3 homolog isoform X4

Synonyms: Par-3-VE-cadherin-alpha-beta-catenin complex
Functions: anisotropic cell growth; axis specification; cell-cell junction assembly; cell junction
